Pathway: pentose phosphate pathway
Organism: Stenotrophomonas maltophilia (strain R551-3)

Class: Carbohydrate degradation

Sub-pathway: D-ribose 5-phosphate from D-ribulose 5-phosphate (non-oxidative stage)
Step 1 of 1: Ribose-5-phosphate isomerase A, gene rpiA (Smal_3283), UniProt B4SI18, EC 5.3.1.6
  aldehydo-D-ribose 5-phosphate = D-ribulose 5-phosphate [RHEA:14657]
  Function: Catalyzes the reversible conversion of ribose-5-phosphate to ribulose 5-phosphate.
  Evidence for the pathway: by sequence model
